NUDT18 (nudix (nucleoside diphosphate linked moiety X)-type motif 18)
Signalling relations curated in SPIKE. Organism: Homo sapiens.

Interacts with: PCBD1 (Y2H) [PMID 16189514, 17145710]; TRAF2 (Y2H) [PMID 16189514, 17145710]; PSME3 (Y2H) [PMID 16189514, 17145710]; TRIM37 (Y2H) [PMID 16189514, 17145710]; DHPS (Y2H) [PMID 16189514, 17145710]; NT5C2 (Y2H) [PMID 16189514]; EVI5L (Y2H) [PMID 17145710]; CUTC (Y2H) [PMID 16189514, 17145710]; DUT (Y2H) [PMID 16189514, 17145710]; HSD17B14 (Y2H) [PMID 16189514, 17145710]; COIL (Y2H) [PMID 16713569, 17145710]; PAICS (Y2H) [PMID 16189514, 17145710]; RABAC1 (Y2H) [PMID 16189514, 17145710]; GNMT (Y2H) [PMID 16189514, 17145710]; APIP (Y2H) [PMID 16189514, 17145710]; KRTAP4-12 (Y2H) [PMID 16189514, 17145710]; RAB3IL1 (Y2H) [PMID 16189514, 17145710]; KCTD13 (Y2H) [PMID 16189514, 17145710]; KHDRBS3 (Y2H) [PMID 16189514, 17145710]; CAVIN2 (Y2H) [PMID 16189514, 17145710]; GLUL (Y2H) [PMID 16189514, 17145710]; RWDD1 (Y2H) [PMID 16189514, 17145710]; ZBED1 (Y2H) [PMID 16189514, 17145710]; TIFA (Y2H) [PMID 16189514]; KRT15 (Y2H) [PMID 16189514, 17145710]
Interacts with: DCTD (Y2H) [PMID 16189514, 17145710]; KCTD17 (Y2H) [PMID 16189514, 17145710]; NADK (Y2H) [PMID 17145710]